Reaction: NADH + Crotonaldehyde <-> NAD+ + 2-Buten-1-ol (SABIO-RK)

Cavia porcellus: carbonyl reductase (NADPH) (EC 1.1.1.184). Source: Purification and characterization of a novel pyrazole-sensitive carbonyl reductase in guinea pig lung (PMID 6753749).
  Crotonaldehyde + NADH => NAD+ + 2-Buten-1-ol; tissue lung; rate law Michaelis-Menten; pH 6, 25 °C; concentration(NADH) 8e-05 M, Km(Crotonaldehyde) 0.25 M, Vmax 0.0005547 katal g^-1